SEED subsystem: Ubiquinone Biosynthesis

A scenario is the conversion of a defined substrate into a defined product. Each reaction list is pooled over the scenarios named above it and their alternative paths, so a single conversion may use only some of its reactions.

Scenarios: Chorismate to Hydroxybenzoate; Hydroxybenzoate to Ubiquinone
  Chorismate => Pyruvate + 4-Hydroxybenzoate (EC 4.1.3.40)
  4-Hydroxybenzoate + Farnesylfarnesylgeraniol => PPi + 3-Octaprenyl-4-hydroxybenzoate (EC 2.5.1.-, 2.5.1.39)
  H+ + 3-Octaprenyl-4-hydroxybenzoate => CO2 + 2-Octaprenylphenol (EC 4.1.1.-)
  NADPH + O2 + H+ + 2-Octaprenylphenol => H2O + NADP + 2-Octaprenyl-6-hydroxyphenol (EC 1.14.13.-)
  S-Adenosyl-L-methionine + 2-Octaprenyl-6-hydroxyphenol <=> S-Adenosyl-homocysteine + H+ + 2-Octaprenyl-6-methoxyphenol (EC 2.1.1.222)
  NADPH + O2 + 2-Octaprenyl-6-methoxyphenol => H2O + NADP + H+ + 2-Octaprenyl-6-methoxy-1,4-benzoquinone (EC 1.14.13.-)
  S-Adenosyl-L-methionine + 2-Octaprenyl-6-methoxy-1,4-benzoquinone <=> S-Adenosyl-homocysteine + H+ + 2-Octaprenyl-3-methyl-6-methoxy-1,4-benzoquinone (EC 2.1.1.201)
  NADPH + O2 + H+ + 2-Octaprenyl-3-methyl-6-methoxy-1,4-benzoquinone => H2O + NADP + 2-Octaprenyl-3-methyl-5-hydroxy-6-methoxy-1,4-benzoquinone (EC 1.14.13.-)
  S-Adenosyl-L-methionine + 2-Octaprenyl-3-methyl-5-hydroxy-6-methoxy-1,4-benzoquinone <=> S-Adenosyl-homocysteine + H+ + Ubiquinone-8 (EC 2.1.1.64)